malic acid
Bos taurus, Comparative Toxicogenomics Database, MeSH C030298

Effects on cell and tissue processes:
- [malic acid co-treated with Pyruvic Acid] results in increased hydrogen peroxide biosynthetic process, in Retina, Rod Cell Outer Segment (PMID 25917043)
